Type: peptide

Targets:
MC1 receptor [MC1R] (agonist, partial agonist; pKd 7.0; human; PMID 10657491)
MC3 receptor [MC3R] (antagonist; pKd 7.3; human; PMID 10657491)
MC4 receptor [MC4R] (antagonist, selective; pKd 8.5; human; PMID 10051117)
MC4 receptor [MC4R] (antagonist, selective; pKi 8.5; human; PMID 9630346)

Ligand: HS014